GMP biosynthesis in Francisella tularensis subsp. holarctica (strain LVS)

Class: Purine metabolism

Sub-pathway: GMP from XMP (L-Gln route)
Step 1 of 1: GMP synthase [glutamine-hydrolyzing], gene guaA (FTL_1071), UniProt Q2A3D4, EC 6.3.5.2
  XMP + L-glutamine + ATP + H2O = GMP + L-glutamate + AMP + diphosphate + 2 H(+) [RHEA:11680]
  Evidence for the pathway: by sequence model
